Organism: Homo sapiens
Source: UniProt tissue, tissue

Members (4):
BIRC5, GDAP1, PCSK9, PRX

Category: Schwann cells